A lipid-related gene of Arabidopsis thaliana (LIPID MAPS Proteome Database).

Function: Carrier protein that may be involved in membrane- trafficking events associated with cell plate formation during cytokinesis. Binds to some hydrophobic molecules such as phosphoinositides and promotes their transfer between the different cellular sites (By similarity). {ECO:0000250}.
Similarity: Belongs to the patellin family. {ECO:0000305}.
Similarity: Contains 1 CRAL-TRIO domain. {ECO:0000255 PROSITE- ProRule:PRU00056}.
Similarity: Contains 1 GOLD domain. {ECO:0000255 PROSITE- ProRule:PRU00096}.
Subcellular Location: Membrane {ECO:0000250}; Peripheral membrane protein {ECO:0000250}. Cytoplasm {ECO:0000250}. Note=Mainly membrane-associated. Also cytoplasmic (By similarity). {ECO:0000250}.
GO function: lipid binding (IEA)
GO process: cell cycle (IEA); cell division (IEA); transport (IEA)
GO component: chloroplast (IDA); integral component of membrane (IEA)
Domains: CRAL-TRIO domain; CRAL/TRIO, N-terminal domain; GOLD

Together, these records describe AT4G09160, patellin-5 (Arabidopsis thaliana).